MNXR193110: reaction in the MetaNetX namespace

Reaction: a [reduced DsbD protein] [side 1] + a CcmG protein with an internal disulfide bridge [side 2] = an [oxidized DsbD protein] [side 1] + a CcmG protein with reduced cysteine residues [side 2]
Mass and charge balanced. Transport between compartments.
Compounds:
- a [reduced DsbD protein] (MNXM1089861; metacycM:a-reduced-DsbD-protein), C10H14N4O4S2*4, charge 0, SMILES [*]N[C@@H](CS)C(=O)N[C@@H]([*])C(=O)N[C@@H]([*])C(=O)N[C@@H](CS)C([*])=O
- a CcmG protein with an internal disulfide bridge (MNXM1134612; metacycM:Oxidized-CcmG-Proteins), C10H12N4O4S2*4, charge 0, SMILES [*]NC1CSSCC(C([*])=O)NC(=O)C([*])NC(=O)C([*])NC1=O
- an [oxidized DsbD protein] (MNXM1089865; metacycM:an-oxidized-DsbD-protein), C10H12N4O4S2*4, charge 0, SMILES [*]N[C@H]1CSSC[C@@H](C([*])=O)NC(=O)[C@H]([*])NC(=O)[C@H]([*])NC1=O
- a CcmG protein with reduced cysteine residues (MNXM1134750; metacycM:Reduced-CcmG-Proteins), C10H14N4O4S2*4, charge 0, SMILES [*]NC(CS)C(=O)NC([*])C(=O)NC([*])C(=O)NC(CS)C([*])=O

The same reaction in each source database:
- MetaCyc RXN-21410: an [oxidized DsbD protein] [CCO-MEMBRANE] + a CcmG protein with reduced cysteine residues [outside] <= a [reduced DsbD protein] [CCO-MEMBRANE] + a CcmG protein with an internal disulfide bridge [outside]
